# Rifamycin Z <=> Demethyl-desacetyl-rifamycin S
KEGG reaction R06995

[Equation]
Rifamycin Z <=> Demethyl-desacetyl-rifamycin S

[Compounds]
* Rifamycin Z (C14723, C35H41NO11)
* Demethyl-desacetyl-rifamycin S (C14724, C34H41NO11)

[Substrate-product pairs]
* Rifamycin Z / Demethyl-desacetyl-rifamycin S (RC01756)

[Pathways]
* Biosynthesis of ansamycins (map01051)
* Biosynthesis of secondary metabolites (map01110)
